# GLYCOLYSIS_I_

Organism: Arabidopsis thaliana
Source: PlantGSEA

glycolysis I (plastidic)

Genes (54):
AT1G18270, AT1G22170, AT1G56190, AT2G36580, AT3G04050, AT3G25960, AT3G52990, AT3G55650, AT3G55810, AT4G26390, AT5G08570, AT5G42740, AT5G56350, AT5G63680, AT5G64380, CP12-2, ENO1, ENOC, FBA1, FBA2, FBA4, FBA5, FBA6, FBA7, FBA8,
FBP, GAPA, GAPA-2, GAPB, GAPC1, GAPC2, GAPCP-1, GAPCP-2, HCEF1, iPGAM1, iPGAM2, LOS2, PDE345, PFK1, PFK2, PFK3, PFK4, PFK5, PFK6, PFK7, PGI1, PGK, PGK1, PKP-ALPHA, PKP-BETA1,
PKp3, PRK, TIM, TPI

Collection: other
